Organism: Arabidopsis thaliana
Source: ATRM (Arabidopsis Transcriptional Regulatory Map)

Activated targets (1):
- YUC8 (AT4G28720), Flavin-binding monooxygenase family protein: PMID 19805390

Regulon: RVE1 regulon
Regulator gene: AT5G17300, Homeodomain-like superfamily protein
